Organism: Homo sapiens

Regulation collected from pathway and interaction resources:
- CFH (Complement factor H) activates [this gene product] [HINT, HPRD, SIGNOR; PMID 1401896, 19528535, 19680263, 22786770, 28671664, 9291131, 26806831]
- FOSB+JUN complex induces transcription of [this gene product] [ExTRI, SIGNOR; PMID 10630630]
- FOSB+JUNB complex induces transcription of [this gene product] [ExTRI, SIGNOR; PMID 10630630]
- FOSB+JUND complex induces transcription of [this gene product] [ExTRI, SIGNOR; PMID 10630630]
- FOSL1+JUN complex induces transcription of [this gene product] [ExTRI, SIGNOR; PMID 10630630]
- FOSL1+JUNB complex induces transcription of [this gene product] [ExTRI, SIGNOR; PMID 10630630]
- FOSL1+JUND complex induces transcription of [this gene product] [ExTRI, SIGNOR; PMID 10630630]
- FOSL2+JUN complex induces transcription of [this gene product] [ExTRI, SIGNOR; PMID 10630630]
- FOSL2+JUNB complex induces transcription of [this gene product] [ExTRI, SIGNOR; PMID 10630630]
- FOSL2+JUND complex induces transcription of [this gene product] [ExTRI, SIGNOR; PMID 10630630]
- FOS+JUN complex induces transcription of [this gene product] [ExTRI, SIGNOR; PMID 10630630]
- FOS+JUNB complex induces transcription of [this gene product] [ExTRI, SIGNOR; PMID 10630630]
- FOS+JUND complex induces transcription of [this gene product] [ExTRI, SIGNOR; PMID 10630630]
- JUN complex induces transcription of [this gene product] [ExTRI, SIGNOR; PMID 10630630]
- JUN (Transcription factor Jun) induces transcription of [this gene product] [SIGNOR; PMID 10630630]
- JUNB complex induces transcription of [this gene product] [ExTRI, SIGNOR; PMID 10630630]
- JUNB+JUND complex induces transcription of [this gene product] [ExTRI, SIGNOR; PMID 10630630]
- JUND complex induces transcription of [this gene product] [ExTRI, SIGNOR; PMID 10630630]
- JUN+JUNB complex induces transcription of [this gene product] [ExTRI, SIGNOR; PMID 10630630]
- JUN+JUND complex induces transcription of [this gene product] [ExTRI, SIGNOR; PMID 10630630]
- NFKB1 complex induces transcription of [this gene product] [ExTRI, TRRUST; PMID 10630630]
- NFKB1 (Nuclear factor NF-kappa-B p105 subunit) induces transcription of [this gene product] [TRRUST, DoRothEA confidence D; PMID 10630630]
- NFKB1+NFKB2 complex induces transcription of [this gene product] [ExTRI, TRRUST; PMID 10630630]
- NFKB1+REL complex induces transcription of [this gene product] [ExTRI, TRRUST; PMID 10630630]
- NFKB1+RELA complex induces transcription of [this gene product] [ExTRI, TRRUST; PMID 10630630]
- NFKB1+RELB complex induces transcription of [this gene product] [ExTRI, TRRUST; PMID 10630630]
- NFKB2 complex induces transcription of [this gene product] [ExTRI, TRRUST; PMID 10630630]
- NFKB2+REL complex induces transcription of [this gene product] [ExTRI, TRRUST; PMID 10630630]
- NFKB2+RELA complex induces transcription of [this gene product] [ExTRI, TRRUST; PMID 10630630]
- NFKB2+RELB complex induces transcription of [this gene product] [ExTRI, TRRUST; PMID 10630630]
- REL complex induces transcription of [this gene product] [ExTRI, TRRUST; PMID 10630630]
- RELA complex induces transcription of [this gene product] [ExTRI, TRRUST; PMID 10630630]
- RELA (Transcription factor p65) induces transcription of [this gene product] [TRRUST, DoRothEA confidence D; PMID 10630630]
- RELA+RELB complex induces transcription of [this gene product] [ExTRI, TRRUST; PMID 10630630]
- RELB complex induces transcription of [this gene product] [ExTRI, TRRUST; PMID 10630630]
- REL+RELA complex induces transcription of [this gene product] [ExTRI, TRRUST; PMID 10630630]
- REL+RELB complex induces transcription of [this gene product] [ExTRI, TRRUST; PMID 10630630]

Intercellular roles and location: extracellular, secreted, secreted enzyme

Target: CFI
Identifier: P05156
Protein name: Complement factor I